ERT1 (SGD:S000000443)
Organism: Saccharomyces cerevisiae S288C
Type: Gene Ontology causal activity model

Annotated activities:
- ERT1 has DNA-binding transcription repressor activity, RNA polymerase II-specific; input PDC1 [PMID 25123508]
- ERT1 acts in carbon catabolite repression of transcription (input PDC1) [PMID 25123508]
- ERT1 acts in carbon catabolite activation of transcription [PMID 25123508]
- ERT1 acts in negative regulation of transcription by RNA polymerase II (input PDC1) [PMID 25123508]
- ERT1 acts in positive regulation of transcription by RNA polymerase II (part of positive regulation of gluconeogenesis) [PMID 25123508]
- ERT1 has sequence-specific DNA binding [PMID 19158363]
- ERT1 has sequence-specific DNA binding; input PDC1 [PMID 25123508]
- ERT1 has sequence-specific DNA binding; input PCK1 [PMID 25123508]
- ERT1 has zinc ion binding [PMID 30358795]
Other statements:
- ERT1 (located in cytoplasm) [PMID 14562095]
- ERT1 (located in nucleus) [PMID 14562095]